Organism: Pseudomonas aeruginosa PAO1
Location: Cytoplasmic
General function: alkane catabolic process
Specific function: iron ion binding, metal ion binding, electron carrier activity

Gene Ontology:
Function: iron ion binding; metal ion binding; electron carrier activity
Process: alkane catabolic process

Protein: Rubredoxin 2 (rubA2, PA5350)